# bap (bagpipe)

Organism: Drosophila melanogaster
Source: DroID transcription factor to gene interactions

Targets from REDfly-18-JAN-11 (1):
FBgn0003888

Targets from modENCODE-24-JAN-11 (96):
CG6356, CG18764, sns, Gr36c, Pax, E(spl)m5-HLH, l(2)k01209, Drat, FBgn0005630, pico, otk, Sbds, gish, bin3, FBgn0013984, alc, Nhe2, velo, FBgn0004364, noc, Rfx, GstD2, CG32388, CG3407, ckn,
SmydA-1, CG8788, Kpc1, CG13921, tacc, CG6813, Act57B, Eip75B, htl, ci, unc-119, brat, cav, Pdp1, Btk, emc, CG32713, CG9876, FBgn0086901, OtopLa, CG14502, CG9259, trn, twin, E(spl)mdelta-HLH,
p23, EcR, Nup205, CG14692, fwd, UbcE2H, kuk, CG12402, shn, spi, CBP, FBgn0021818, sktl, ewg, Arms, Him, lin-28, Top1, gprs, Tl, pyd3, CG14443, laf, pnut, lncRNA:CR30055,
CG2865, CG13838, Pgk, PGRP-SA, Ilp6, Alh, sprt, CG17124, Grip, CG30015, CG33966, msb1l, CG42542, H15, tna, sna, Lectin-galC1, moody, hh, Epac, jvl

Targets from modENCODE-24-JAN-11,REDfly-18-JAN-11 (1):
bap
